Category: Scavenger receptor cysteine rich domain containing
Organism: Homo sapiens
Source: HGNC, mainclass

Members (28):
- CD163, CD163L1, CD5, CD5L, CD6, CFI, CORIN, DMBT1, HHIPL1, HPN, LGALS3BP, LOXL2, LOXL3, LOXL4, MARCO, MSR1, PGBD1, PRSS12, SCARA5, SCART1, SSC4D, SSC5D, TMPRSS13, TMPRSS15, TMPRSS2, TMPRSS3, TMPRSS4, TMPRSS5